Plasmodium falciparum-Infected Erythrocytes and IL-12/IL-18 Induce Diverse Transcriptomes in Human NK Cells: IFNA/B Pathway versus TREM Signaling
Plasmodium falciparum-Infected Erythrocytes and IL-12/IL-18 Induce Diverse Transcriptomes in Human NK Cells: IFN-α/β Pathway versus TREM Signaling. Elisandra Grangeiro de Carvalho, et al. PLoS One. 2011;6(9):e24963. PMC3174986, F3

Ingenuity Pathways Analysis identified the canonical pathway “Interferon Signaling” as highly associated with the 3D7-regulated genes on NK cells. Mainly IFN-αβ transcripts are induced. The differentially-regulated genes are marked in red (up-regulation) or green (down-regulation).

Automatic matches of the figure's words to Homo sapiens gene names (unchecked): IFNG, STAT2, STAT1, PIAS1, IRF9, IRF1, PSMB8, IFIT3, IFIT1, IFI35
